Pathway figure: Regulation of hepatic stellate cell contraction
Paper: Stellate Cell Contraction: Role, Regulation, and Potential Therapeutic Target. Russell K. Soon, et al. Clin Liver Dis. ;12(4):791-803. PMC2600510, F2
Automatic matches of the figure's words to Homo sapiens gene names (unchecked): MLC1, EDN1, NMUR1, RHOA

Caption: Regulation of hepatic stellate cell contraction. Soluble factors associated with liver injury, such as endothelin-1 and nitric oxide, are transduced primarily through rho signaling pathways that promote the myosin II-powered generation of contractile force by stellate cells. Dashed arrows indicate subordinate Ca2+signaling pathway. ET-1, endothelin-1; GPCR, G protein coupled receptor; MLCK, myosin light chain kinase; RhoA, rho family GTPase; ROK, rho-associated kinase; MLCP, myosin light chain phosphatase; NO, nitric oxide; MLC, myosin light chain; PO4, phosphate.
